Data on one enzyme class from the literature (BRENDA) (part 2 of 2)
Substrates and products in Pisum sativum: acetyl-CoA + 7 malonyl-CoA + 7 NADH + 7 NADPH + 14 H+ -> palmitoyl-CoA + 7 CoA + 7 CO2 + 7 NAD+ + 7 NADP+ + 7 H2O [Roughan 1997]
Activators (+) in Pisum sativum: Triton X-100 (leads to increasing turnover rate of acyl-CoA) [Roughan 1997]
Inhibitors (-) in Pisum sativum: thiolactomycin (antibiotic and it's analogues, 50% inhibition of the overall activity at 0.17 mM, effect of antibiotic on compounds of the enzyme) [Jones 2000]
Localisation in Pisum sativum: chloroplast [Jones 2000, Roughan 1997]
Source tissue in Pisum sativum: leaf [Jones 2000]
Substrates and products in Homo sapiens: narrow substrate specificity for both the acyl donor and the acyl carrier protein acceptor. Exclusive transfer of malonyl-CoA moieties to the mitochondrial holoacyl carrier protein [Zhang 2003]
Localisation in Homo sapiens: mitochondrion [Zhang 2003]
Subunits in Homo sapiens: x * 46000, SDS-PAGE, x * 43000, calculated [Zhang 2003]
Molecular weight in Homo sapiens: 43000 Da (x * 46000, SDS-PAGE, x * 43000, calculated) [Zhang 2003]; 46000 Da (x * 46000, SDS-PAGE, x * 43000, calculated) [Zhang 2003]
Substrates and products in Escherichia coli: fatty acid synthetases of vertebrates and yeast are stable enzyme complexes of multifunctional polypeptide chains, the fatty acid synthetases of plants and E. coli consist of non-associated individual enzymes [Vagelos 1973]
Localisation in Escherichia coli: soluble [Vagelos 1973]
Subunits in Escherichia coli: fatty acid synthetases of vertebrates and yeast are stable enzyme complexes of multifunctional polypeptide chains, the fatty acid synthetases of plants and Escherichia coli consist of non-associated individual enzymes [Vagelos 1973]
Purification in Escherichia coli: purification of acyl carrier protein [Vagelos 1973]
Reaction and mechanism in Mycolicibacterium smegmatis: acetyl-CoA + 7 malonyl-CoA + 14 NADPH + 14 H+ = hexadecanoyl-CoA + 7 CoA + 7 CO2 + 14 NADP+ + 7 H2O (reaction mechanism) [Wakil 1983]
Natural substrates and products in Mycolicibacterium smegmatis: acetyl-CoA + malonyl-CoA + NADH + NADPH -> ? (multifunctional enzyme involved in yeast fat metabolism) [Wakil 1983]
Substrates and products in Mycolicibacterium smegmatis: acetyl-CoA + 7 malonyl-CoA + 7 NADH + 7 NADPH + 14 H+ -> palmitoyl-CoA + 7 CoA + 7 CO2 + 7 NAD+ + 7 NADP+ + 7 H2O [Wakil 1983]
Cofactors in Mycolicibacterium smegmatis: NADPH (requirement) [Wakil 1983]

Substrates and products in Saccharomyces cerevisiae X2180-1A: acetyl-CoA + 7 malonyl-CoA + 7 NADH + 7 NADPH + 14 H+ -> palmitoyl-CoA + 7 CoA + 7 CO2 + 7 NAD+ + 7 NADP+ + 7 H2O (mutants require acyl-CoA primers of 10 or more carbon atoms, maximal activity with 12-14 carbon atoms) [Dittrich 1998]; decanoyl-CoA + malonyl-CoA + NADPH + H+ -> ? [Dittrich 1998]; lauroyl-CoA + malonyl-CoA + NADPH + H+ -> ? [Dittrich 1998]; myristoyl-CoA + malonyl-CoA + NADPH + H+ -> ? [Dittrich 1998]; octanoyl-CoA + malonyl-CoA + NADPH + H+ -> ? [Dittrich 1998]
Substrates and products in Spinacia oleracea: acetyl-CoA + 7 malonyl-CoA + 7 NADH + 7 NADPH + 14 H+ -> palmitoyl-CoA + 7 CoA + 7 CO2 + 7 NAD+ + 7 NADP+ + 7 H2O [Roughan 1997]
Activators (+) in Spinacia oleracea: Triton X-100 (leads to increasing turnover rate of acyl-CoA) [Roughan 1997]
Localisation in Spinacia oleracea: chloroplast [Roughan 1997]
Natural substrates and products in Saccharomyces cerevisiae X-2180-A: acetyl-CoA + malonyl-CoA + NADH + NADPH -> ? (multifunctional enzyme involved in yeast fat metabolism) [Schweizer 1973]
Substrates and products in Saccharomyces cerevisiae X-2180-A: acetyl-CoA + 7 malonyl-CoA + 7 NADH + 7 NADPH + 14 H+ -> palmitoyl-CoA + 7 CoA + 7 CO2 + 7 NAD+ + 7 NADP+ + 7 H2O [Schweizer 1973]
Crystal structure in Thermomyces lanuginosus: 5 A resolution [Jenni 2006]; crystal structure at 3.1 A resolution [Jenni 2007]
Expression in Karenia brevis: absence of type I FASs that are unique from the polyketide synthases, while ketoacyl synthase domain proteins reside in the cytosol, raises the possibility that fatty acid synthesis may be carried out by protein complexes containing polyketide synthase-like ketoacyl synthase domains [Van Dolah 2013]
Localisation in Karenia brevis: cytosol (cytosol accounts for almost 80% of the total [3H]acetate incorporated into fatty acids by whole cell lysates) [Van Dolah 2013]
Natural substrates and products in Saccharomyces cerevisiae Fleishmann: acetyl-CoA + malonyl-CoA + NADH + NADPH -> ? (multifunctional enzyme involved in yeast fat metabolism) [Stoops 1978b]
Application in Pseudomonas aeruginosa: analysis (development of a high-throughput cellular bioluminescent reporter screen for inhibitors of the FASII pathway) [Wallace 2015]
Crystal structure in Komagataella pastoris: cryo-EM structure, to 3.1 A resolution [Snowden 2021]

Enzyme: EC 2.3.1.86: fatty-acyl-CoA synthase system.
Protein in Pisum sativum: pea [Jones 2000, Roughan 1997]
Protein in Homo sapiens: type II fatty acid synthase complex, expression in Sf9 cells [Zhang 2003]
Protein in Escherichia coli: studied in [Vagelos 1973]
Protein in Mycolicibacterium smegmatis: studied in [Wakil 1983]
Protein in Spinacia oleracea: spinach [Roughan 1997]
Protein in Saccharomyces cerevisiae X-2180-A: studied in [Schweizer 1973]
Protein in Thermomyces lanuginosus: studied in [Jenni 2006, Jenni 2007]
Protein in Karenia brevis: studied in [Van Dolah 2013]
Protein in Saccharomyces cerevisiae Fleishmann: wild type and protease-negative pep4-mutant [Stoops 1978b]
Protein in Pseudomonas aeruginosa: studied in [Wallace 2015]
Protein in Saccharomyces cerevisiae ATCC 204508: FAS1 (P07149), FAS2 (P19097), TMA17 (Q12513) (P07149 i.e.subunit FAS1, P19097 i.e. subunit FAS2, Q12513 i.e. gamma-subunit Tma17) [Singh 2020]; FAS1 (P07149), FAS2 (P19097) (P07149 i.e.subunit FAS1, P19097 i.e. subunit FAS2) [Fischer 2020]
Protein in Komagataella pastoris: A0A1B2J6J3, A0A1B2J839 (A0A1B2J6J3 i.e subunit alpha (FAS2), A0A1B2J839 i.e. subunit beta (FAS1)) [Snowden 2021]
Protein in Photobacterium profundum / Photobacterium profundum SS9: studied in [Allen 2002]
Protein in Lachancea kluyveri: FAS2 (Q765N2) (fatty acid synthase alpha-subunit) [Oura 2006]
Protein in Karenia brevis Gerd Hansen: studied in [Van Dolah 2013]
Protein in Saccharomyces cerevisiae BY4742: studied in [Runguphan 2014]

References:
[Vagelos 1973] Vagelos, R.P. Acyl group transfer (acyl carrier protein) (1973), The Enzymes, 3rd Ed. (Boyer, P. D. , ed. ), 8, 155-199.
[Wakil 1983] Wakil, S.J.; Stoops, J.K.; Joshi, V.C. Fatty acid synthesis and its regulation (1983), Annu. Rev. Biochem., 52, 537-579.
[Schweizer 1973] Schweizer, E.; Kniep, B.; Castorph, H.; Holzner, U. Pantetheine-free mutants of the yeast fatty-acid-synthetase complex (1973), Eur. J. Biochem., 39, 353-362.
[Stoops 1978b] Stoops, J.K.; Wakil, S.J. Studies on the yeast fatty acid synthetase. Subunit composition and structural organization of a large multifunctional enzyme complex (1978), J. Biol. Chem., 253, 4464-4475.
[Allen 2002] Allen, E.E.; Bartlett, D.H. Structure and regulation of the omega-3 polyunsaturated fatty acid synthase genes from the deep-sea bacterium Photobacterium profundum strain SS9 (2002), Microbiology, 148, 1903-1913.
[Dittrich 1998] Dittrich, F.; Zajonc, D.; Huhne, K.; Hoja, U.; Ekici, A.; Greiner, E.; Klein, H.; Hofmann, J.; Bessoule, J.J.; Sperling, P.; Schweizer, E. Fatty acid elongation in yeast. Biochemical characteristics of the enzyme system and isolation of elongation-defective mutants (1998), Eur. J. Biochem., 252, 477-485.
[Jones 2000] Jones, L.A.; Herbert, D.; Rutter, A.J.; Dancer, J.E.; Harwood, J.L. Novel inhibitors of the condensing enzymes of the type II fatty acid synthase of pea (pisum sativum) (2000), Biochem. J., 347, 205-209.
[Roughan 1997] Roughan, P.G. Stromal concentrations of coenzyme A and its esters are insufficient to account for rates of chloroplast fatty acid synthesis: evidence for substrate channeling within the chloroplast fatty acid synthase (1997), Biochem. J., 327, 267-273.
[Zhang 2003] Zhang, L.; Joshi, A.K.; Smith, S. Cloning, expression, characterization, and interaction of two components of a human mitochondrial fatty acid synthase. Malonyltransferase and acyl carrier protein (2003), J. Biol. Chem., 278, 40067-40074.
[Oura 2006] Oura, T.; Kajiwara, S. Cloning and functional characterization of a fatty acid synthase component FAS2 gene from Saccharomyces kluyveri (2006), Curr. Genet., 49, 393-402.
[Jenni 2006] Jenni, S.; Leibundgut, M.; Maier, T.; Ban, N. Architecture of a fungal fatty acid synthase at 5 A resolution (2006), Science, 311, 1263-1267.
[Jenni 2007] Jenni, S.; Leibundgut, M.; Boehringer, D.; Frick, C.; Mikolasek, B.; Ban, N. Structure of fungal fatty acid synthase and implications for iterative substrate shuttling (2007), Science, 316, 254-261.
[Wallace 2015] Wallace, J.; Bowlin, N.O.; Mills, D.M.; Saenkham, P.; Kwasny, S.M.; Opperman, T.J.; Williams, J.D.; Rock, C.O.; Bowlin, T.L.; Moir, D.T. Discovery of bacterial fatty acid synthase type II inhibitors using a novel cellular bioluminescent reporter assay (2015), Antimicrob. Agents Chemother., 59, 5775-5787.
[Van Dolah 2013] Van Dolah, F.; Zippay, M.; Pezzolesi, L.; Rein, K.; Johnson, J.; Morey, J.; Wang, Z.; Pistocchi, R. Subcellular localization of dinoflagellate polyketide synthases and fatty acid synthase activity (2013), J. Phycol., 49, 1118-1127.
[Runguphan 2014] Runguphan, W.; Keasling, J. Metabolic engineering of Saccharomyces cerevisiae for production of fatty acid-derived biofuels and chemicals (2014), Metab. Eng., 21, 103-113 .
[Singh 2020] Singh, K.; Graf, B.; Linden, A.; Sautner, V.; Urlaub, H.; Tittmann, K.; Stark, H.; Chari, A. Discovery of a regulatory subunit of the yeast fatty acid synthase (2020), Cell, 180, 1130-1143 .
[Fischer 2020] Fischer, M.; Joppe, M.; Mulinacci, B.; Vollrath, R.; Konstantinidis, K.; Koetter, P.; Ciccarelli, L.; Vonck, J.; Oesterhelt, D.; Grininger, M. Analysis of the co-translational assembly of the fungal fatty acid synthase (FAS) (2020), Sci. Rep., 10, 895 .
[Snowden 2021] Snowden, J.S.; Alzahrani, J.; Sherry, L.; Stacey, M.; Rowlands, D.J.; Ranson, N.A.; Stonehouse, N.J. Structural insight into Pichia pastoris fatty acid synthase (2021), Sci. Rep., 11, 9773.